Polypeptide chain elongation in Novosphingobium aromaticivorans (strain ATCC 700278 / DSM 12444 / CCUG 56034 / CIP 105152 / NBRC 16084 / F199)

Class: Protein biosynthesis

Member: Elongation factor P, gene efp (Saro_1958), UniProt Q2G6X5
  Location: Cytoplasm
  Function: Involved in peptide bond synthesis. Stimulates efficient translation and peptide-bond synthesis on native or reconstituted 70S ribosomes in vitro. Probably functions indirectly by altering the affinity of the ribosome for aminoacyl-tRNA, thus increasing their reactivity as acceptors for peptidyl transferase.
  Evidence for the pathway: by sequence model
